streptovaricin biosynthesis

Organisms with evidence: Streptomyces spectabilis
Source: MetaCyc
The source copy stores no step order; order and directions below are inferred from shared metabolites.

Steps:
1. 3-amino-5-hydroxybenzoate + ATP + an [acp] domain within a polyketide synthase => 3-amino-5-hydroxybenzoyl-[streptovaricin PKS] + AMP + diphosphate (EC 6.2.1.74; RXN-20268)
   enzyme: 3-amino-5-hydroxybenzoate:[streptovaricin PKS] ligase [Streptomyces spectabilis], encoded by stvA (A0A286SBZ5)
   follows step 6
2. 3-amino-5-hydroxybenzoyl-[streptovaricin PKS] + 2 (S)-methylmalonyl-CoA + malonyl-CoA + NADPH + 4 H+ => a tetraketide-[streptovaricin PKS] + 3 coenzyme A + NADP+ + 3 CO2 (EC 2.3.1.-; RXN-20269)
   enzyme: tetraketide-[streptovaricin PKS] synthase [Streptomyces spectabilis], encoded by stvA (A0A286SBZ5)
3. a tetraketide-[streptovaricin PKS] + oxygen + NADPH + H+ => 7-(3-amino-2,5-dihydroxyphenyl)-7-hydroxy-2,6-dimethyl-3,5-dioxoheptanoyl-[streptovaricin PKS] + H2O + NADP+ (EC 1.14.13.M73; RXN-20270)
   enzyme: 7-(3-amino-5-hydroxyphenyl)-7-hydroxy-2,6-dimethyl-3,5-dioxoheptanoyl-[streptovaricin PKS] 2-hydroxylase [Streptomyces spectabilis], encoded by stvO4 (A0A286SC03)
4. 7-(3-amino-2,5-dihydroxyphenyl)-7-hydroxy-2,6-dimethyl-3,5-dioxoheptanoyl-[streptovaricin PKS] + an oxidized unknown electron carrier => 7-(5-amino-3,6-dioxocyclohexa-1,4-dien-1-yl)-7-hydroxy-2,6-dimethyl-3,5-dioxoheptanoyl-[streptovaricin PKS] + a reduced unknown electron carrier (RXN-20271)
   no enzyme is linked to this step in the database
5. 7-(5-amino-3,6-dioxocyclohexa-1,4-dien-1-yl)-7-hydroxy-2,6-dimethyl-3,5-dioxoheptanoyl-[streptovaricin PKS] + 6 (S)-methylmalonyl-CoA + malonyl-CoA + 6 NADPH + 13 H+ => an undecaketide-[streptovaricin-PKS] + 7 coenzyme A + 6 NADP+ + 7 CO2 + 3 H2O (RXN-20272)
   enzyme: undecaketide-[streptovaricin-PKS] synthase [Streptomyces spectabilis], encoded by stvB (A0A286SBY9) + stvC (A0A286SC04) + stvD (A0A286SC01) + stvE (A0A286SBZ6)
6. an undecaketide-[streptovaricin-PKS] => prostreptovaricin + an [acp] domain within a polyketide synthase (EC 2.3.1.M73; RXN-20258)
   enzyme: prostreptovaricin synthase [Streptomyces spectabilis], encoded by stvF (A0A286SBZ8)
7. S-adenosyl-L-methionine + prostreptovaricin => S-adenosyl-L-homocysteine + 3-methylprostreptovaricin + H+ (EC 2.1.1.-; RXN-20259)
   enzyme: prostreptovaricin C-3 methyltransferase [Streptomyces spectabilis], encoded by stvM2 (A0A286SC67)
8. 3-methylprostreptovaricin + an oxidized unknown electron carrier => 7,8-didehydro-3-methylprostreptovaricin + a reduced unknown electron carrier (RXN-20264)
   no enzyme is linked to this step in the database
9. 7,8-didehydro-3-methylprostreptovaricin => streptovaricin C (RXN-20275)
   no enzyme is linked to this step in the database
10. streptovaricin C + oxygen + 2 reduced ferredoxin [iron-sulfur] cluster + 2 H+ => streptovaricin G + H2O + 2 oxidized ferredoxin [iron-sulfur] cluster (EC 1.14.15.M14; RXN-20266)
   enzyme: streptovaricin C 20-hydroxylase [Streptomyces spectabilis], encoded by stvP1 (A0A286SBZ3)
11. 3-methylprostreptovaricin => protostreptovaricin I + H2O (RXN-20260)
   no enzyme is linked to this step in the database
   follows step 7

Genes (9): stvA, stvO4, stvB, stvC, stvD, stvE, stvF, stvM2, stvP1

Identifier: PWY-8035
Pathway class: Antibiotic Biosynthesis; Polyketide Biosynthesis
Expected taxonomic range: Actinomycetia
